Organism: Homo sapiens

Regulation collected from pathway and interaction resources:
1. ATM (Serine-protein kinase ATM) acts on [this gene product] [SPIKE; PMID 17525332]
2. ATR (Serine/threonine-protein kinase ATR) acts on [this gene product] [SPIKE; PMID 18077418]
3. Binding partners, no direction known: IKBKG [InnateDB, Lit-BM-17; PMID 20098747]

Intercellular roles and location: intracellular

Target: RBM34
Identifier: P42696
Protein name: RNA-binding protein 34